# aminotransferase MxcL
KEGG ortholog K15681
Symbol: mxcL

Pathways:
  Biosynthesis of siderophore group nonribosomal peptides (map01053)

Functional classification:
  KEGG Orthology (KO) > Brite Hierarchies > Protein families: metabolism > Polyketide biosynthesis proteins
  KEGG Orthology (KO) > Brite Hierarchies > Protein families: metabolism > Amino acid related enzymes
  Polyketide biosynthesis proteins > Nonribosomal peptide tailoring proteins > Aminotransferase
  Amino acid related enzymes > Aminotransferase (transaminase) > Class III

References:
  Gaitatzis N et al. Novel insights into siderophore formation in myxobacteria. Chembiochem 6:365-74 (2005) doi:10.1002/cbic.200400206
  Li Y et al. Myxochelin biosynthesis: direct evidence for two- and four-electron reduction of a carrier protein-bound thioester. J Am Chem Soc 130:7554-5 (2008) doi:10.1021/ja8025278
  Silakowski B et al. The myxochelin iron transport regulon of the myxobacterium Stigmatella aurantiaca Sg a15. Eur J Biochem 267:6476-85 (2000) doi:10.1046/j.1432-1327.2000.01740.x
